KIR2DS4: innate immunity interactions
Curated in InnateDB. Organism: Homo sapiens.

Complex of 3 interactors (physical interaction). fluorescence polarization spectroscopy, PMID 19858347